Mrps12 (MGI:MGI:1346333)
GO-CAM causal activity model. Organism: Mus musculus.

Other statements:
- Mrps12 (located in mitochondrion (part of brain)) [high throughput direct assay: PMID 14651853]
- Mrps12 (located in mitochondrion (part of liver)) [high throughput direct assay: PMID 14651853]
- Mrps12 (located in mitochondrion (part of metanephros)) [high throughput direct assay: PMID 14651853]
- Mrps12 (located in mitochondrion) [high throughput direct assay: PMID 18614015]